MNXR113668: kanamycin-B,2-oxoglutarate:oxygen oxidoreductase (deaminating, 2'-hydroxylating)

Reaction: 2'-dehydrokanamycin A (MNXM116267) + CO2 (MNXM13) + succinate (MNXM25) + NH4(+) (MNXM729302) = 2-oxoglutarate (MNXM1368744) + kanamycin B (MNXM4629) + O2 (MNXM735438)
Mass and charge balanced.
Compounds:
- 2'-dehydrokanamycin A (MNXM116267; chebi:72757), C18H38N4O11, charge 4, SMILES [NH3+]C[C@H]1O[C@H](O[C@H]2[C@H](O)[C@@H](O[C@H]3O[C@H](CO)[C@@H](O)[C@H]([NH3+])[C@H]3O)[C@H]([NH3+])C[C@@H]2[NH3+])C(=O)[C@@H](O)[C@@H]1O
- CO2 (MNXM13; chebi:16526), CO2, charge 0, SMILES O=C=O
- succinate (MNXM25; chebi:30031), C4H4O4, charge -2, SMILES O=C([O-])CCC(=O)[O-]
- NH4(+) (MNXM729302; chebi:28938), H4N, charge 1, SMILES [H][N+]([H])([H])[H]
- 2-oxoglutarate (MNXM1368744; chebi:16810), C5H4O5, charge -2, SMILES O=C([O-])CCC(=O)C(=O)[O-]
- kanamycin B (MNXM4629; chebi:58549), C18H42N5O10, charge 5, SMILES [NH3+]C[C@H]1O[C@H](O[C@H]2[C@H](O)[C@@H](O[C@H]3O[C@H](CO)[C@@H](O)[C@H]([NH3+])[C@H]3O)[C@H]([NH3+])C[C@@H]2[NH3+])[C@H]([NH3+])[C@@H](O)[C@@H]1O
- O2 (MNXM735438; chebi:15379), O2, charge 0, SMILES O=O
EC numbers: 1.14.11.37 (kanamycin B dioxygenase)

The same reaction in each source database:
- KEGG R10312 (kanamycin-B,2-oxoglutarate:oxygen oxidoreductase (deaminating, 2'-hydroxylating)): Kanamycin B + 2-Oxoglutarate + Oxygen <=> 2'-Dehydrokanamycin A + Succinate + Ammonia + CO2
- MetaCyc RXN-14401: kanamycin B + 2-oxoglutarate + dioxygen => 2'-dehydrokanamycin A + succinate + ammonium + CO2
- Rhea 35831: kanamycin B + 2-oxoglutarate + O2 = 2'-dehydrokanamycin A + succinate + NH4(+) + CO2
- ModelSEED rxn40146 (kanamycin-B,2-oxoglutarate:oxygen oxidoreductase (deaminating, 2'-hydroxylating)): O2 + 2-Oxoglutarate + Bekanamycin = CO2 + NH3 + Succinate + 2'-Dehydrokanamycin A
- ModelSEED rxn46412: O2 + 2-Oxoglutarate + Bekanamycin = CO2 + Succinate + NH4+ + 2'-Dehydrokanamycin A
